Pathway figure: Interplay between p53 and AKT/mTOR in regulating autophagy
Paper: The Role of AKT/mTOR Pathway in Stress Response to UV-Irradiation: Implication in Skin Carcinogenesis by Regulation of Apoptosis, Autophagy and Senescence. Elwira Strozyk, et al. Int J Mol Sci. 2013 Aug;14(8):15260-15285. PMC3759859, F4
Automatic matches of the figure's words to Homo sapiens gene names (unchecked): PTEN, TSC2, TSC1, ATG13, MTOR, RHEB, ATR, ATM

Caption: The interplay between p53 and AKT/mTOR in regulating autophagy. UV stress-induced p53 regulates the expression of damage-regulated autophagy modulator (DRAM) and factors mediating inhibition of AKT/mTOR (in blue). Inhibition of mTOR results in activation of ULK1/2–ATG13–Fip200 autophagy initiating complex. Consequently, dissociation of Beclin-1/Bcl complex enables Beclin-1 to interact with UVRAG activating next steps in the process of autophagy. Bcl proteins can now exert their anti-apoptotic function by counteracting Bak or Bax. The pro-apoptotic function of Bax can additionally be inhibited by up-regulated UVRAG.
